Kinetic measurements of one enzymatic reaction
Staphylococcus aureus: enoyl-[acyl-carrier-protein] reductase (NADPH, A-specific) (EC 1.3.1.39).
  - forward direction; rate law Hill Cooperativity; recombinant; pH 7.5, 25 °C; concentration(NADPH) 0 to 0.0002 M, concentration(trans-2-Octenoyl-N-acetylcysteamine) 0.0001 M, S_half(NADPH) 6.5e-05 M, concentration(unknown compound) 0.02 mg/ml, Hill coefficient(NADPH) 2.2
Staphylococcus aureus: enoyl-[acyl-carrier-protein] reductase (NADPH, A-specific) (EC 1.3.1.39), fabI (Q9RMI3). Source: Inhibition of the Staphylococcus aureus NADPH-dependent enoyl-acyl carrier protein reductase by triclosan and hexachlorophene (PMID 10671494).
  - forward direction; inhibited by Triclosan
  - forward direction; inhibited by Hexachlorophene

Reaction: H+ + NADPH + trans-2-Octenoyl-N-acetylcysteamine <-> NADP+ + Octanoyl-N-acetylcysteamine (SABIO-RK)